Pathway figure: Lipid metabolic pathway
Paper: Aberrant Energy Metabolism in Tumors and Potential Therapeutic Targets. Shuhao Fan, et al. Genes Chromosomes Cancer. 2024 Nov 25;63(11). PMC11587691, F2
Possible Homo sapiens genes, matched automatically to the figure's text: CD36, FAS, FADS2, SCD, ACLY, IDH2, IDH1, HMGCR, ACSS2, GLS2

Caption: Lipid metabolic pathway. Exogenous fatty acids can be brought into cell via passive diffusion or FA transport or translocase proteins (CD36) across the membrane and be synthesized into PUFAs by the action of elongation of very long lipids protein. As a central substance in lipid metabolism, Acetyl‐CoA can be synthesized from a variety of sources and enter the lipid metabolism process: (1) Exogenous Acetate is synthesized into Acetyl‐CoA by ACSS2 after entering the cell. (2) Citric acid generated from glucose through the TCA cycle is synthesized into Acetyl‐CoA by the action of ACLY. (3) Glutamine is another potential source of acetyl coenzyme A, which is ultimately generated in the cytoplasm through the action of IDH2 and IDH1 in the mitochondria and cytoplasm, respectively. Acetyl coenzyme A can be synthesized into cholesterol by the action of enzymes such as ACAT, HMGCS, and HMGCR. It can also produce FA through ACC, FASN, SCD, and can be stored in the body as lipid droplets after glycerol‐3phosphate as a backbone, and release free fatty acids to generate energy for cells through mitochondrial FAO in energy deficiency. The regulation of key molecules in lipid metabolism is described in detail in the text. α‐KG, α‐ketoglutarate; ACC, acetyl‐CoA carboxylase; ACLY, ATP‐citrate lyase; ACSS2, acetyl‐CoA synthetase 2; ASCT2, alanine, serine, cysteine transporter 2; CD36, cluster of differentiation 36; CIC, citrate carrier; ELOVL, elongation of very long lipids protein; FADS2, fatty acid desaturase 2; FAO, fatty acid oxidation; FASN, fatty acid synthase; FFAs, free fatty acids; GLS2, glutaminase 2; GLUD, glutamine dehydrogenase; HMG‐CoA,3‐Hydroxy‐3‐MethylGlutaryl‐COenzyme A; HMGCR, HMG‐CoA reductase; HMGCS, HMG‐CoA synthetase; IDH1/2, isocitrate dehydrogenase; MUFAs, monounsaturated fatty acids; PUFAs, polyunsaturated fatty acids; SCD, stearoyl‐CoA desaturase; TAG, triacyl glycerol
